Candidate Homo sapiens genes, from OCR of the figure and alias matching: EGFR, CDC42, CDH1, CTNNB1

Caption: Cdc42 mediates the occurrence of multiple malignant tumors through different pathways. Cdc42 binding to EGFR receptor activates MAPK/ERK signaling pathway, leading to the development of breast cancer. It also activates downstream effector molecules PAK and IQGAP, which are related with breast cancer occurrence. Cdc42 activates the WNT signaling pathway and AKT, and then inhibits GSK3, mTORC, and ERK1/2, leading to the development of gastric cancer. Cdc42 activates Tweak/Fn14 complex and leads to glioma formation. Cdc42 also inhibits the formation of adhesive junction complexes (AJC) giving rise to the development of colorectal cancer.
Paper: The role of cell division control protein 42 in tumor and non-tumor diseases: A systematic review. Junjie Fu, et al. J Cancer. 2022;13(3):800-814. PMC8824883, F2
Pathway figure: Cell division control protein 42 in tumor and non-tumor diseases: A systematic review
